Pathway: lipoprotein biosynthesis (diacylglyceryl transfer)
Organism: Pectobacterium carotovorum subsp. carotovorum (strain PC1)

Class: Protein modification

Member: Phosphatidylglycerol--prolipoprotein diacylglyceryl transferase, gene lgt (PC1_0906), UniProt C6DAE8, EC 2.5.1.145
  L-cysteinyl-[prolipoprotein] + a 1,2-diacyl-sn-glycero-3-phospho-(1'-sn-glycerol) = an S-1,2-diacyl-sn-glyceryl-L-cysteinyl-[prolipoprotein] + sn-glycerol 1-phosphate + H(+) [RHEA:56712]
  Location: Cell inner membrane; Multi-pass membrane protein
  Evidence for the pathway: by sequence model
